An enzyme

Reaction:
4-methoxybenzoate + reduced acceptor + O2 = 4-hydroxybenzoate + formaldehyde + acceptor + H2O

Reactions in KEGG:
4-Methoxybenzoate + Reduced acceptor + Oxygen <=> 4-Hydroxybenzoate + Formaldehyde + Acceptor + H2O (R01306)

Substrates:
4-methoxybenzoate; reduced acceptor; O2

Products:
4-hydroxybenzoate; formaldehyde; acceptor; H2O

Pathways:
Benzoate degradation (map00362)
Microbial metabolism in diverse environments (map01120)

The enzyme described above: 4-methoxybenzoate monooxygenase (O-demethylating)
EC 1.14.99.15
Class: Oxidoreductases > Acting on paired donors, with incorporation or reduction of molecular oxygen > Miscellaneous
Systematic name: 4-methoxybenzoate,hydrogen-donor:oxygen oxidoreductase (O-demethylating)
Also called: 4-methoxybenzoate 4-monooxygenase (O-demethylating); 4-methoxybenzoate O-demethylase; p-anisic O-demethylase; piperonylate-4-O-demethylase

Comment:
The bacterial enzyme consists of a ferredoxin-type protein and an iron-sulfur flavoprotein (FMN). Also acts on 4-ethoxybenzoate, N-methyl-4-aminobenzoate and toluate. The fungal enzyme acts best on veratrate.

Orthologs:
4-methoxybenzoate monooxygenase (O-demethylating) (CYP199A2, K22553)

History:
EC 1.14.99.15 created 1972

References:
Bernhardt FH et al. Kinetic studies on a 4-methoxybenzoate O-demethylase from Pseudomonas putida. Eur J Biochem 72:107-15 (1977) PMID:188654
Paszczynski A and Trojanowski J. An affinity-column procedure for the purification of veratrate O-demethylase from fungi. Microbios 18:111-21 (1977) PMID:25369
Twilfer H et al. An electron-spin-resonance study on the redox-active centers of the 4-methoxybenzoate monooxygenase from Pseudomonas putida. Eur J Biochem 119:595-602 (1981) PMID:6273164
